Organism: Homo sapiens

Regulation collected from pathway and interaction resources:
TM4SF1 (Transmembrane 4 L6 family member 1) activates [this gene product] [HPRD, SIGNOR; PMID 11102519, 33015133]
AR (Androgen receptor) regulates transcription of [this gene product] [HTRIdb; PMID 20610535]
Binding partners, no direction known: BEND7 [HPRD, SPIKE; PMID 16189514]; CT45A10 [HuRI, IntAct; PMID 21516116, 25416956]; CT45A3 [HuRI, IntAct; PMID 21516116, 25416956, 31515488, 32296183]; DPPA2 [HPRD, SPIKE; PMID 16189514]; EIF1AD [HuRI, IntAct; PMID 21516116, 25416956, 32296183]; FAM133A [HuRI, IntAct; PMID 25416956, 27107012, 31515488, 32296183]; FBXO28 [HuRI, IntAct; PMID 25416956, 32296183]; LGALS2 [HuRI, IntAct; PMID 25416956, 31515488, 32296183]; LYAR [HuRI, IntAct; PMID 25416956, 31515488, 32296183]; MMTAG2 [HPRD, HuRI, IntAct; PMID 16189514, 32296183]; NKAPD1 [HuRI, IntAct; PMID 25416956, 32296183]; PAFAH1B3 [HPRD, HuRI, IntAct, SPIKE; PMID 16189514, 31515488, 32296183]; PRPF38A [HuRI, IntAct; PMID 25416956, 31515488, 32296183]; PRPF40A [HuRI, IntAct; PMID 25416956, 32296183]; PRR13 [HPRD, HuRI, IntAct, SPIKE; PMID 16189514, 25416956, 32296183, 17145710]; RNPS1 [HuRI, IntAct; PMID 31515488, 32296183]; RPL22 [HuRI, IntAct; PMID 27107012, 32296183]; [this gene product] [HPRD, IntAct; PMID 11152476, 25416956, 27107012]; SREK1IP1 [HuRI, IntAct; PMID 25416956, 32296183]; TIFA [HPRD, IntAct, SPIKE; PMID 16189514, 25416956, 27107012]; YTHDC1 [HuRI, IntAct; PMID 25416956, 31515488, 32296183]; ZCCHC17 [HPRD, HuRI, IntAct, SPIKE; PMID 16189514, 21516116, 25416956, 32296183, 17145710]; ZRSR2 [HuRI, IntAct; PMID 25416956, 31515488, 32296183]

Intercellular roles and location: intracellular, plasma membrane, transmembrane

Target: SDCBP2
Identifier: Q9H190
Protein name: Syntenin-2